KLC1 (Homo sapiens): relations recorded in Comparative Toxicogenomics Database
Pathway Commons computed the links between genes from records about chemicals. Many just mean that two genes share a chemical or a treatment in the cited papers.

KLC1 has its state changed by OGA.
KLC1 is affected by Aflatoxin B2 alpha [PMID 30157460]; Arsenic [PMID 25304211]; FR900359 [PMID 37730182]; Lactic Acid [PMID 30851411]; Resveratrol [PMID 23557933]; Vitamin E [PMID 19244175]; acrolein [PMID 32699268, 32845096]; afimoxifene [PMID 16849584]; alpha-pinene [PMID 32699268]; aristolochic acid A [PMID 33212167]; benzo[a]pyrene [PMID 30157460]; benzo[a]pyrene diol epoxide I [PMID 19150397]; cobalt dichloride [PMID 19376846]; cyclosporin A [PMID 20106945, 25562108]; enzyme inhibitor [PMID 23301498]; ivermectin [PMID 32959892]; methyl methanesulfonate [PMID 23649840]; methylmercury chloride [PMID 28001369]; ozone [PMID 32699268, 32845096]; paracetamol [PMID 29067470]; temozolomide [PMID 31758290]; valproic acid [PMID 26272509, 29154799]; volatile organic compound [PMID 32699268].